2-amino-4-((3-(carboxymethyl)phenyl)(methyl)phosphono)butanoic acid
Homo sapiens, Comparative Toxicogenomics Database, MeSH C569224

Effects on cell and tissue processes:
- 2-amino-4-((3-(carboxymethyl)phenyl)(methyl)phosphono)butanoic acid inhibits the reaction [selenodiglutathione results in increased selenium compound metabolic process], in MCF-7 Cells (PMID 28070112)
- 2-amino-4-((3-(carboxymethyl)phenyl)(methyl)phosphono)butanoic acid inhibits the reaction [[selenodiglutathione results in increased selenium compound metabolic process] which results in increased import of Selenium], in MCF-7 Cells (PMID 28070112)
